Regulon: Glycine regulon
Organism: Staphylococcus capitis SK14
Source: RegPrecise 3
Regulator type: RNA regulatory element
Size: 3 genes in 1 operons
Method: comparative genomics reconstruction; positions are relative to the first gene's start codon
Biological process: Glycine metabolism
Effector: Glycine
Regulator family: RF00504
Regulog: Glycine - Staphylococcaceae

Regulated operons:
Operon gcvT-gcvP1-gcvP2
  Element: ATTGATCAGTATTAG... at -213 (score 44.5)
  gcvT (STACA0001_1774): Aminomethyltransferase (glycine cleavage system T protein) (EC 2.1.2.10)
  gcvP1 (STACA0001_1773): Glycine dehydrogenase [decarboxylating] (glycine cleavage system P1 protein) (EC 1.4.4.2)
  gcvP2 (STACA0001_1772): Glycine dehydrogenase [decarboxylating] (glycine cleavage system P2 protein) (EC 1.4.4.2)
